MNXR123126: RXN0-1941.c

Reaction: ethyl-(2R)-methyl-(3S)-hydroxybutanoate (MNXM11530) + NADP(+) (MNXM5) = ethyl-2-methylacetoacetate (MNXM11531) + H(+) (MNXM1) + NADPH (MNXM738702)
Mass and charge balanced.
Compounds:
- ethyl-(2R)-methyl-(3S)-hydroxybutanoate (MNXM11530; chebi:176858), C7H14O3, charge 0, SMILES CCOC(=O)[C@H](C)[C@H](C)O
- NADP(+) (MNXM5; chebi:58349), C21H25N7O17P3, charge -3, SMILES NC(=O)C1=CC=C[N+]([C@@H]2O[C@H](COP(=O)([O-])OP(=O)([O-])OC[C@H]3O[C@@H](N4C=NC5=C4N=CN=C5N)[C@H](OP(=O)([O-])[O-])[C@@H]3O)[C@@H](O)[C@H]2O)=C1
- ethyl-2-methylacetoacetate (MNXM11531; metacycM:ETHYL-2-METHYLACETOACETATE), C7H12O3, charge 0, SMILES CCOC(=O)[C@H](C)C(C)=O
- H(+) (MNXM1; mnx:PROTON), H, charge 1, SMILES [H+]
- NADPH (MNXM738702; chebi:57783), C21H26N7O17P3, charge -4, SMILES NC(=O)C1=CN([C@@H]2O[C@H](COP(=O)([O-])OP(=O)([O-])OC[C@H]3O[C@@H](N4C=NC5=C4N=CN=C5N)[C@H](OP(=O)([O-])[O-])[C@@H]3O)[C@@H](O)[C@H]2O)C=CC1
EC numbers: 1.1.1; 1.1.1.274 (2,5-didehydrogluconate reductase (2-dehydro-D-gluconate-forming))

The same reaction in each source database:
- MetaCyc RXN0-1941: ethyl-(2R)-methyl-(3S)-hydroxybutanoate + NADP+ <= ethyl-2-methylacetoacetate + NADPH + H+
- ModelSEED rxn25994 (RXN0-1941.c): NADPH + H+ + ethyl-2-methylacetoacetate = NADP + ethyl-(2R)-methyl-(3S)-hydroxybutanoate
